# hsa-mir-152-3p
Type: microRNA
Organism: Homo sapiens
Identifier: URS00003AFD9B_9606

Targets:
- hsa-mir-152-3p (microRNA) represses the expression of ADAM17 by post transcriptional regulation. PMID 33356812
- hsa-mir-152-3p (microRNA) destabilizes FGFR3 by post transcriptional regulation. PMID 40075158